Organism: Mus musculus
Source: PhosphoSitePlus regulatory sites

Modified sites with a known effect (1):
- S472 phosphorylation: PASLGSAsTRPAFGS | domain Neur_chan_memb | function: protein stabilization; intracellular localization | note: increases receptor cell surface expression | PMID 20940303

Protein: Gabra4 (gamma-aminobutyric acid type A receptor subunit alpha 4)
Protein type: Channel, chloride; Channel, ligand-gated; Membrane protein, integral; Membrane protein, multi-pass; Transporter; Transporter, ion channel
UniProt: Q9D6F4
